MNXR148457: L-cysteine:tRNA sulfurtransferase

Reaction: 'Activated' tRNA + L-cysteine = tRNA containing a thionucleotide + L-serine
Not balanced or not checked.
Compounds:
- 'Activated' tRNA (MNXM10576; keggC:C02342)
- L-cysteine (MNXM738068; chebi:35235), C3H7NO2S, charge 0, SMILES [NH3+][C@@H](CS)C(=O)[O-]
- tRNA containing a thionucleotide (MNXM22230; keggC:C04161)
- L-serine (MNXM737787; chebi:33384), C3H7NO3, charge 0, SMILES [NH3+][C@@H](CO)C(=O)[O-]
EC numbers: 2.8.1.4 (tRNA uracil 4-sulfurtransferase)

The same reaction in each source database:
- KEGG R03923 (L-cysteine:tRNA sulfurtransferase): L-Cysteine + 'Activated' tRNA <=> L-Serine + tRNA containing a thionucleotide
- ModelSEED rxn06532 (L-Cysteine:tRNA sulfurtransferase; R03923): L-Cysteine + 'Activated' tRNA = L-Serine + tRNA containing a thionucleotide
- ModelSEED rxn27391 (transfer RNA sulfurtransferase; L-cysteine:tRNA sulfurtransferase; RNA sulfurtransferase; TRNA-S-TRANSFERASE-RXN.c; ribonucleate sulfurtransferase; tRNA sulfurtransferase; transfer RNA thiolase; transfer ribonucleate sulfurtransferase): L-Cysteine + Activated-tRNA = L-Serine + tRNA-Containing-Thionucleotide
